Pathway figure: Sulfur metabolic network
Paper: Regulation of Amino Acid, Nucleotide, and Phosphate Metabolism in Saccharomyces cerevisiae. Per O. Ljungdahl, et al. Genetics. 2012 Mar;190(3):885-929. PMC3296254, F9
Text mining of the figure suggests these Homo sapiens genes: ATP8A2, KLK3, SH2B2, WDTC1, DECR1, GSX1, GSX2

Caption: Sulfur metabolic network. Three major branches of the sulfur metabolic network have been defined. First, sulfate is transported into cells via the sulfate permeases (SUL1 and SUL2) and is reduced to sulfide (MET3, MET14, MET16, MET5, and MET10). Second, sulfide is incorporated in the formation of homocysteine (MET17) from O-acetylhomoserine that is derived from homoserine (MET2). Third, homocysteine is converted to methionine and SAM in the methyl cycle (MET6, SAM1, SAM2, SAH1) or converted to cysteine in the two steps of the trans-sulfuration pathway (CYS4 and CYS3). Glutathione is synthesized from cysteine (GSH1, GSH2). The sulfur-containing compounds are written in black. The levels of cysteine negatively control the activity of Met4-dependent transcription. The genes under positive control by Met4 are indicated in green.
